pravastatin lactone (cpd38745) in ModelSEED biochemistry

formula C23H34O6, charge 0; SMILES CC[C@H](C)C(=O)O[C@H]1C[C@H](O)C=C2C=C[C@H](C)[C@H](CC[C@@H]3C[C@@H](O)CC(=O)O3)[C@H]21; InChIKey OQARDMYXSOFTLN-PZAWKZKUSA-N

ChEBI 145933

Formed in:
- O2 + 2 H+ + ML-236B + 2 reduced [2Fe-2S]-[ferredoxin] <=> H2O + pravastatin lactone + 2 oxidized [2Fe-2S]-[ferredoxin] (rxn53193)
Consumed in:
- H2O + pravastatin lactone => H+ + (S)-2-methylbutanoate + pravastatin diol lactone (rxn55321)
- H2O + pravastatin lactone => H+ + Pravastatin (rxn55385)